Organism: Homo sapiens
Source: CollecTRI2
Regulator class: candidate transcription cofactor
Content: signed links from curated resources and from text mining of abstracts (ExTRI2); counts in brackets are statements of an increase or a decrease

Activated targets (7):
- CD69 (CD69 molecule): ExTRI2; PMID 15843525
- CDH2 (cadherin 2): ExTRI2; PMID 28611292
- IFIH1 (interferon induced with helicase C domain 1): ExTRI2; PMID 25196541
- IFNB1 (interferon beta 1): ExTRI2 (2 up, 0 down); PMID 26456228, 23772026
- PPIP5K1 (diphosphoinositol pentakisphosphate kinase 1): ExTRI2; PMID 25196541
- TNF (tumor necrosis factor): ExTRI2; PMID 36344734
- VIM (vimentin): ExTRI2; PMID 28611292

Repressed targets (11):
- CD274 (CD274 molecule): ExTRI2 (0 up, 3 down); PMID 36344734, 35965501
- CDH1 (cadherin 1): ExTRI2; PMID 28611292
- CTNNB1 (catenin beta 1): ExTRI2; PMID 28611292
- EGFR (epidermal growth factor receptor): ExTRI2; PMID 35681566
- HMGB1 (high mobility group box 1): ExTRI2 (1 up, 1 down); PMID 37599832
- IL6R (interleukin 6 receptor): ExTRI2; PMID 35681566
- RIGI (RNA sensor RIG-I): ExTRI2 (1 up, 3 down); PMID 21890623, 25196541, 31827077, 26202983, 21147464, 17460044, 24131985
- SLTM (SAFB like transcription modulator): ExTRI2; PMID 35681566
- SRSF1 (serine and arginine rich splicing factor 1): ExTRI2; PMID 37142680
- TP53 (tumor protein p53): ExTRI2 (0 up, 2 down); PMID 25591766
- TRIM14 (tripartite motif containing 14): ExTRI2; PMID 28476934

Targets with no sign in the literature, given a positive sign by the database's default rules (2):
- NLRP3 (NLR family pyrin domain containing 3): ExTRI2; PMID 31999304
- JAK1 (Janus kinase 1): ExTRI2; PMID 26027934

Regulator: RNF125 (ring finger protein 125)
